Pathway figure: Aspirin modulation of the nuclear factor-kappaB (NFKB) pathway
Paper: Aspirin Prevention of Colorectal Cancer: Focus on NF-κB Signalling and the Nucleolus. Jingyu Chen, et al. Biomedicines. 2017 Sep;5(3):43. PMC5618301, F1
Automatic matches of the figure's words to Homo sapiens gene names (unchecked): IL1R1, TNFRSF1A, IKBKB, RELA, CHUK, IKBKG

Caption: Aspirin modulation of the nuclear factor-kappaB (NF-κB) pathway. (Left) The NF-κB transcription factor, most commonly a hetero-dimer of the RelA (p65) and p50 polypeptides, is held in the cytoplasm by the inhibitory protein IκB. When the cell is stimulated by growth factors or cytokines (e.g., interleukin-1 (IL-1) or tumour necrosis factor (TNF)), IκB is phosphorylated by the IκB kinase (IKK) complex, which targets it for degradation by the proteasome. This allows NF-κB to translocate to the nucleus and regulate expression of target genes. In cancer cells, NF-κB is constitutively active which drives tumour progression. Short pre-treatment with aspirin or related non-steroidal anti-inflammatory drugs (NSAIDs) blocks cytokine-mediated activation of the pathway by inhibiting the IKK complex, particularly IKKβ; T bar: NSAIDs inhibit IKK kinase activity. IL-1R: IL-1 receptor; TNFR: TNF receptor; NEMO (IKKγ); (Right) In contrast, prolonged exposure to NSAIDs in the absence of additional NF-κB activators stimulates degradation of IκB and nuclear translocation of NF-κB. This NF-κB recruits specific complexes which lead to repression of NF-κB-driven transcription and the induction of apoptosis. Dotted lines: It remains unclear whether the IKK complex plays a role in the stimulatory pathway or whether NSAIDs target IκB by another pathway.
